Brivoligide sodium (USAN)
KEGG drug D11286

[Properties]
* Formula: C444H517N177Na44O272P44
* Exact mass: 15052.6018
* Mol weight: 15059.28
* Type: DNA decoy

[Efficacy]
* Pain relief

[Targets]
* EGR1

[Classification]
* Target-based classification of drugs > Not elsewhere classified > Genetic information processing > Transcription factor > EGR1

[Comment]
* prevention of post-surgical pain

[Cross-references]
* CAS: 1803075-43-5
* PubChem: 384585264
